UBA2 (ubiquitin like modifier activating enzyme 2)
Homo sapiens, PhosphoSitePlus regulatory sites

Protein type: EC 6.3.2.-; EC 6.3.2.19; Ligase; Motility/polarity/chemotaxis; SUMO LIGASE; SUMO conjugating system; SUMO ligase; UBIQUITIN LIGASE; Ubiquitin conjugating system; Ubiquitin ligase
UniProt: Q9UBT2

Modified sites with a known effect (5):
- K611 sumoylation: SEEERSRkRKLDEKE | domain UBA2_C | function: intracellular localization | note: nuclear localization | PMID 23095757
- K613 sumoylation: EERSRKRkLDEKENL | domain UBA2_C | function: intracellular localization | note: nuclear localization | PMID 23095757
- K617 sumoylation: RKRKLDEkENLSAKR | domain UBA2_C | function: intracellular localization | note: nuclear localization | PMID 23095757
- K623 sumoylation: EKENLSAkRSRIEQK | domain UBA2_C | function: intracellular localization | note: nuclear localization | PMID 23095757
- K630 sumoylation: KRSRIEQkEELDDVI | domain UBA2_C | function: intracellular localization | note: nuclear localization | PMID 23095757
